Organism: Homo sapiens
Source: OmniPath curated transcription factor targets

Targets, with the resources that list them (4):
- BIRC5 (baculoviral IAP repeat containing 5): KEGG-MEDICUS
- CCND1 (cyclin D1): DoRothEA, HOCOMOCO, JASPAR, KEGG, KEGG-MEDICUS
- MYC (MYC proto-oncogene, bHLH transcription factor): KEGG-MEDICUS
- NANOG (Nanog homeobox): CollecTRI, GEREDB, SIGNOR; PMID 16894029, 18591252

Transcription factor: TCF7L1 (transcription factor 7 like 1)
